Regulator: MMP20
Type: protein
Organism: Homo sapiens
Identifier: O60882
Protein name: Matrix metalloproteinase-20

Targets:
1. MMP20 up-regulates ECM_disassembly (phenotype) (indirect). PMID 17318226
2. MMP20 down-regulates ECM (stimulus) (indirect). PMID 17318226
3. MMP20 destabilizes ACAN by cleavage at Asn360. PMID 10922468